MNXR112872: very-long-chain acyl-CoA:NADP+ oxidoreductase

Reaction: a long-chain fatty acyl-CoA (MNXM146118) + NADP(+) (MNXM5) = trans-2,3-Dehydroacyl-CoA (MNXM728528) + NADPH (MNXM738702)
Not balanced or not checked.
Compounds:
- a long-chain fatty acyl-CoA (MNXM146118; chebi:83139), C22H31N7O17P3S*, charge -4, SMILES [*]C(=O)SCCNC(=O)CCNC(=O)[C@H](O)C(C)(C)COP(=O)([O-])OP(=O)([O-])OC[C@H]1O[C@@H](N2C=NC3=C2N=CN=C3N)[C@H](O)[C@@H]1OP(=O)([O-])[O-]
- NADP(+) (MNXM5; chebi:58349), C21H25N7O17P3, charge -3, SMILES NC(=O)C1=CC=C[N+]([C@@H]2O[C@H](COP(=O)([O-])OP(=O)([O-])OC[C@H]3O[C@@H](N4C=NC5=C4N=CN=C5N)[C@H](OP(=O)([O-])[O-])[C@@H]3O)[C@@H](O)[C@H]2O)=C1
- trans-2,3-Dehydroacyl-CoA (MNXM728528; keggC:C00658), C24H37N7O17P3S*, charge 0, SMILES [*]/C=C/C(=O)SCCNC(=O)CCNC(=O)[C@H](O)C(C)(C)COP(=O)(O)OP(=O)(O)OC[C@H]1O[C@@H](N2C=NC3=C2N=CN=C3N)[C@H](O)[C@@H]1OP(=O)(O)O
- NADPH (MNXM738702; chebi:57783), C21H26N7O17P3, charge -4, SMILES NC(=O)C1=CN([C@@H]2O[C@H](COP(=O)([O-])OP(=O)([O-])OC[C@H]3O[C@@H](N4C=NC5=C4N=CN=C5N)[C@H](OP(=O)([O-])[O-])[C@@H]3O)[C@@H](O)[C@H]2O)C=CC1
EC numbers: 1.3.1.93 (very-long-chain enoyl-CoA reductase)

The same reaction in each source database:
- KEGG R09449 (very-long-chain acyl-CoA:NADP+ oxidoreductase): trans-2,3-Dehydroacyl-CoA + NADPH + H+ <=> Long-chain acyl-CoA + NADP+
